DNM1 (dynamin 1)
Signalling relations curated in SPIKE. Organism: Homo sapiens.

Upstream: ATM regulates (effect not stated) DNM1 by phosphorylation. Shelly
Interacts with: FNBP1 (Y2H) [PMID 15252009, 17145710]; MED31 (IP) [PMID 16169070]; GRB2 (IP) [PMID 10206341, 15834155, 16713569]; AMPH [PMID 9148966]; TIMM50 (IP) [PMID 16169070]; SNX9 (IP) [PMID 15703209]; PACSIN1 (IP) [PMID 15252009, 16713569]; PRNP (IP) [PMID 16713569]; PLCG1 [PMID 15252117]; PIN4 (IP) [PMID 16169070]; PIK3R1 [PMID 11341978]; ASB13 (IP) [PMID 16169070]; ABL1 [PMID 17474147]; BIN1 [PMID 16275660]; APP (Y2H) [PMID 17145710]; MTTP [PMID 17474147]; NCK1 (Y2H) [PMID 10206341, 17145710]; CEP126 (Y2H) [PMID 16169070, 17145710]; SRC [PMID 15834155]; ITSN1 [PMID 15834155]; SH3GL2 (IP) [PMID 15834155, 16713569]; SH3GL3 (IP) [PMID 12477732, 16713569]; CAV1 [PMID 11956154]